MNXR147357: D-glucono-1,5-lactone lactonohydrolase

Reaction: D-glucono-1,5-lactone + H2O = H(+) + D-gluconate
Mass and charge balanced.
EC numbers: 3.1.1.17 (gluconolactonase)

The same reaction in each source database:
- KEGG R01519 (D-glucono-1,5-lactone lactonohydrolase): D-Glucono-1,5-lactone + H2O <=> D-Gluconic acid
- MetaCyc GLUCONOLACT-RXN: D-glucono-1,5-lactone + H2O => H+ + D-gluconate
- Rhea 10440: D-glucono-1,5-lactone + H2O = D-gluconate + H(+)
- ModelSEED rxn01107 (D-Glucono-1,5-lactone lactonohydrolase; D-glucono-1,5-lactone lactonohydrolase; R01519; aldonolactonase; glucono-delta-lactonase; gluconolactonase; gulonolactonase; lactonase): H2O + Gluconolactone = H+ + GLCN
- VMH G15LACH: Water + Gluconolactone => h + D-gluconate
